One carbon pool by folate in Rickettsia helvetica
Subsystem of Lesiczka2024 - Genome-scale metabolic model of Rickettsia helvetica (BioModels MODEL2404170002), a genome-scale metabolic model of Rickettsia helvetica. It holds 9 reactions and 5 genes.
The model assigns no subsystems; reactions are grouped by the KEGG pathway of their KEGG reaction, so a group may be only a fragment of its pathway.

1. Folate reductase (FOLR2), EC 1.5.1.3
   Folate + NADPH + H+ → 7,8-Dihydrofolate + NADP+  (cytosol)
   Genes: Ir9_Rh_00570
   Rhea 31103, 31104; KEGG R02236; MetaNetX MNXR97400

2. Dihydrofolate reductase (DHFR), EC 1.5.1.3
   7,8-Dihydrofolate + H+ + NADPH ⇌ NADP+ + 5,6,7,8-Tetrahydrofolate  (cytosol)
   Genes: Ir9_Rh_00570
   Rhea 15009, 15010; KEGG R00939; MetaNetX MNXR97401

3. Formate-tetrahydrofolate ligase (FTHFLi), EC 6.3.4.3
   ATP + Formate + 5,6,7,8-Tetrahydrofolate → 10-Formyltetrahydrofolate + ADP + Phosphate  (cytosol)
   Genes: Ir9_Rh_01272
   Rhea 20221, 20222; KEGG R00943; MetaNetX MNXR99672

4. Methenyltetrahydrofolate cyclohydrolase (MTHFC), EC 1.5.1.15, 3.5.4.9
   H2O + 5,10-Methenyltetrahydrofolate ⇌ 10-Formyltetrahydrofolate + H+  (cytosol)
   Genes: Ir9_Rh_01272
   Rhea 23700, 23701; KEGG R01655; MetaNetX MNXR101748

5. Glycine hydroxymethyltransferase, reversible (GHMT2r), EC 2.1.2.1
   L-Serine + 5,6,7,8-Tetrahydrofolate ⇌ Glycine + H2O + 5,10-Methylenetetrahydrofolate  (cytosol)
   Genes: Ir9_Rh_00267
   Rhea 15481, 15482; KEGG R00945; MetaNetX MNXR100142

6. Methylenetetrahydrofolate dehydrogenase (NADP) (MTHFD), EC 1.5.1.5
   5,10-Methylenetetrahydrofolate + NADP+ ⇌ 5,10-Methenyltetrahydrofolate + NADPH  (cytosol)
   Genes: Ir9_Rh_01272
   Rhea 22812, 22813; KEGG R01220; MetaNetX MNXR101749

7. Tetrahydrofolate aminomethyltransferase (THFAT), EC 2.1.2.10
   H2O + 5,10-Methenyltetrahydrofolate → 5-Formyltetrahydrofolate + H+  (cytosol)
   Genes: Ir9_Rh_00267
   Rhea 34767, 34768; KEGG R02300; MetaNetX MNXR99614

8. 5 formethyltetrahydrofolate cyclo ligase (FTHFCL), EC 6.3.3.2
   5-Formyltetrahydrofolate + ATP → ADP + 5,10-Methenyltetrahydrofolate + Phosphate  (cytosol)
   Genes: Ir9_Rh_01368
   Rhea 10488, 10489; KEGG R02301; MetaNetX MNXR99668

9. Thymidylate synthase (FAD dependent) (TMDS3), EC 2.1.1.148
   DUMP + H+ + 5,10-Methylenetetrahydrofolate + NADPH → DTMP + NADP+ + 5,6,7,8-Tetrahydrofolate  (cytosol)
   Genes: Ir9_Rh_00995
   Rhea 29043, 29044; KEGG R06613; MetaNetX MNXR104890